Lycopene biosynthesis in Oryza sativa subsp. indica (Rice)

Class: Carotenoid biosynthesis

Member: 15-cis-phytoene desaturase, chloroplastic/chromoplastic, gene PDS1, UniProt A2XDA1, EC 1.3.5.5
  2 a plastoquinone + 15-cis-phytoene = 9,9',15-tri-cis-zeta-carotene + 2 a plastoquinol [RHEA:30287] PMID:26147209, PMID:29176862
  a plastoquinone + 15-cis-phytoene = 15,9'-di-cis-phytofluene + a plastoquinol [RHEA:46152] PMID:26147209, PMID:29176862
  15,9'-di-cis-phytofluene + a plastoquinone = 9,9',15-tri-cis-zeta-carotene + a plastoquinol [RHEA:46156] PMID:26147209, PMID:29176862
  Cofactors: FAD
  Regulation: Inhibited by the herbicide norflurazon (NFZ).
  Location: Plastid, chloroplast. Plastid, chromoplast. Membrane; Peripheral membrane protein
